Organism: Homo sapiens

Steps, following the curated links (steps without a link are placed after those that make their inputs):

(1) PRKCI phosphorylates ELF3
Equation: ELF3 + ATP => ADP + p-S68-ELF3
Compartment: nucleoplasm
Catalyst: PRKCI, protein serine/threonine kinase activity (EC 2.7.11.-)
PRKCI (protein kinase C iota), activated in response to KRAS signaling, phosphorylates transcription factor ELF3 on serine residue S68. PRKCI-mediated phosphorylation of ELF3 promotes transcriptional activity of ELF3, probably by stimulating nuclear retention or import of ELF3 (Ali et al. 2016).
Where:
  p-S68-ELF3: with O-phospho-L-serine at 68
Evidence (PubMed): 26977885
Next: step 2

(2) ELF3 binds NOTCH3 gene promoter
Equation: p-S68-ELF3 + NOTCH3 gene => p-S68-ELF3:NOTCH3 gene
Compartment: nucleoplasm
ELF3, phosphorylated by PRKCI (protein kinase C iota) on serine residue S68, binds multiple ELF3-binding sites in the NOTCH3 gene promoter (Ali et al. 2016).
Where:
  p-S68-ELF3:NOTCH3 gene = complex of p-S68-ELF3, NOTCH3 gene
Evidence (PubMed): 26977885
Next: step 6

(3) TP53 binds promoters of MIR34 genes
Equation: MIR34 genes + TP53 Tetramer => TP53 Tetramer:MIR34 genes
Compartment: nucleoplasm
TP53 (p53) binds to the conserved p53 binding site located in the vicinity of the MIR34A transcription start (Chang et al. 2007, Raver-Shapira et al. 2007). TP53 also binds to conserved p53 binding sites in the promoter of clustered MIR34B and MIR34C genes, and the transcription of MIR34B and MIR34C microRNAs is directly positively regulated by p53 (He et al. 2007, Corney et al. 2007).
Where:
  MIR34 genes = any of MIR34A gene, MIR34B gene, MIR34C gene
  TP53 Tetramer = complex of 4 TP53
  TP53 Tetramer:MIR34 genes = complex of MIR34 genes, TP53 Tetramer
Evidence (PubMed): 17540599, 17554337, 17823410, 17540598
Next: step 4

(4) p53 positively regulates transcription of MIR34 microRNAs
Equation: MIR34 genes [nucleoplasm] => miR-34 RISC [cytosol]
Activators (+): TP53 Tetramer:MIR34 genes [nucleoplasm]
Transcription of microRNA MIR34A is directly induced by the tumor suppressor p53, which binds to the conserved p53 binding site located in the vicinity of the MIR34A transcription start (Chang et al. 2007, Raver-Shapira et al. 2007). Genomic loss of the chromosomal band 1p36, harboring the MIR34A gene, is a frequent event in pancreatic cancer, and MIR34A is considered to act as a tumor suppressor. Conserved p53 binding sites were also mapped to the promoter of clustered MIR34B and MIR34C genes, and the transcription of MIR34B and MIR34C microRNAs was shown to be positively regulated by p53 (He et al. 2007, Corney et al. 2007). The steps involved in processing of pri-microRNA into pre-microRNA have been omitted in this event - please refer to the diagram of Regulatory RNA Pathways for details.
Where:
  miR-34 RISC = any of miR-34 Endonucleolytic RISC, miR-34 Nonendonucleolytic RISC
  miR-34 Endonucleolytic RISC = complex of TNRC6 (GW182), MOV10, miR-34 Endonucleolytic Minimal RISC
  TNRC6 (GW182) = any of TNRC6A, TNRC6B, TNRC6C
  miR-34 Endonucleolytic Minimal RISC = complex of AGO2, MIR34
  MIR34 = any of MIR34A, MIR34B, MIR34C
  miR-34 Nonendonucleolytic RISC = complex of TNRC6 (GW182), MOV10, miR-34 Nonendonucleolytic Minimal RISC
  miR-34 Nonendonucleolytic Minimal RISC = complex of MIR34, Nonendonucleolytic Argonaute
  Nonendonucleolytic Argonaute = any of AGO1, AGO3, AGO4
Evidence (PubMed): 17540599, 17554337, 17823410, 17540598
Next: step 22, step 18

(5) NOTCH1 coactivator complex binds NOTCH3 gene
Equation: NOTCH3 gene + NOTCH1 Coactivator Complex => NOTCH1 coactivator complex:NOTCH3 gene
Compartment: nucleoplasm
NOTCH1 and RBPJ (CSL), likely in the form of the NOTCH1 coactivator complex, bind to the RBPJ response elements in the second intron of the NOTCH3 gene (Ohashi et al. 2010).
Where:
  NOTCH1 Coactivator Complex = complex of NICD1:RBPJ:SNW1, MAML, CREBBP, EP300, PCAF
  NICD1:RBPJ:SNW1 = complex of SNW1, RBPJ, NOTCH1(1754-2555)
  MAML = any of MAML1, MAML2, MAML3, MAMLD1
  PCAF = any of KAT2B, KAT2A
  NOTCH1 coactivator complex:NOTCH3 gene = complex of NOTCH3 gene, NOTCH1 Coactivator Complex
Evidence (PubMed): 20801121
Follows, from another pathway: NICD1 in complex with RBPJ (CSL) recruits MAML
Next: step 6

(6) NOTCH3 gene transcription
Equation: NOTCH3 gene [nucleoplasm] => NOTCH3 mRNA [cytosol]
Activators (+): NOTCH3 coactivator complex [nucleoplasm] | p-S68-ELF3:NOTCH3 gene [nucleoplasm] (active unit: p-S68-ELF3) | NOTCH1 coactivator complex:NOTCH3 gene [nucleoplasm] (active unit: NOTCH1 Coactivator Complex)
The NOTCH3 gene maps to human chromosome 19. NOTCH3 transcript is ubiquitously expressed in fetal and adult human tissues. Mutations in NOTCH3 are found in cerebral arteriopathy with subcortical infarcts and leukoencephalopathy (CADASIL), an autosomal dominant progressive disorder of small arterial vessels of the brain characterized by migraines, strokes, and white matter lesions, with the onset in early adulthood (Joutel et al. 1996).
NOTCH3 gene transcription is stimulated by the NOTCH3 coactivator complex but it is not known whether this effect is direct, or indirect (Liu et al. 2009).
NOTCH3 gene transcription is directly stimulated by the NOTCH1 coactivator complex and NOTCH1-mediated regulation of NOTCH3 is involved in differentiation of esophageal squamous cells (Ohashi et al. 2009).
NOTCH3 transcription is directly stimulated by transcription factor ELF3, activated by PRKCI (protein kinase C iota)-mediated phosphorylation downstream of KRAS signaling. The PRKCI-ELF3-NOTCH3 signaling controls the tumor-initiating cell phenotype in KRAS-mediated lung adenocarcinoma (Ali et al. 2016).
Where:
  NOTCH3 coactivator complex = complex of RBPJ, NOTCH3(1662-2321), MAML
Evidence (PubMed): 8878478, 26977885, 20801121, 19150886
Follows, from another pathway: NICD3 binds RBPJ and MAML in the nucleus
Next: step 7, step 9, step 8

(7) MIR206 microRNA binds 3'UTR of NOTCH3 mRNA
Equation: miR-206 RISC + NOTCH3 mRNA => NOTCH3 mRNA:miR-206 RISC
Compartment: cytosol
Translation of NOTCH3 mRNA is inhibited by microRNA miR-206 which binds to the 3'UTR of NOTCH3 mRNA.
Where:
  miR-206 RISC = any of miR-206 Endonucleolytic RISC, miR-206 Nonendonucleolytic RISC
  miR-206 Endonucleolytic RISC = complex of TNRC6 (GW182), MOV10, miR-206 Endonucleolytic Minimal RISC
  miR-206 Endonucleolytic Minimal RISC = complex of AGO2, MIR206
  miR-206 Nonendonucleolytic RISC = complex of TNRC6 (GW182), Argonaute1/3/4: miR-206, MOV10
  Argonaute1/3/4: miR-206 = complex of Nonendonucleolytic Argonaute, MIR206
  NOTCH3 mRNA:miR-206 RISC = complex of miR-206 RISC, NOTCH3 mRNA
Evidence (PubMed): 19723635

(8) MIR150 microRNA binds 3'UTR of NOTCH3 mRNA
Equation: NOTCH3 mRNA + miR-150 RISC => NOTCH3 mRNA:miR-150 RISC
Compartment: cytosol
Translation of NOTCH3 mRNA is inhibited by miR-150 microRNA which binds to the 3'UTR of NOTCH3 mRNA. miR-150 is involved in regulation of differentiation of B-cells and T-cells.
Where:
  miR-150 RISC = any of miR-150 Endonucleolytic RISC, miR-150 Nonendonucleolytic RISC
  miR-150 Endonucleolytic RISC = complex of TNRC6 (GW182), MOV10, miR-150 Endonucleolytic Minimal RISC
  miR-150 Endonucleolytic Minimal RISC = complex of MIR150, AGO2
  miR-150 Nonendonucleolytic RISC = complex of TNRC6 (GW182), Argonaute1/3/4: miR-150, MOV10
  Argonaute1/3/4: miR-150 = complex of MIR150, Nonendonucleolytic Argonaute
  NOTCH3 mRNA:miR-150 RISC = complex of NOTCH3 mRNA, miR-150 RISC
Evidence (PubMed): 21551231

(9) NOTCH3 mRNA translation controlled by miRNAs
Equation: NOTCH3 mRNA [cytosol] => NOTCH3 [endoplasmic reticulum membrane]
Inhibited by: NOTCH3 mRNA:miR-206 RISC [cytosol] (active unit: miR-206 RISC) | NOTCH3 mRNA:miR-150 RISC [cytosol] (active unit: miR-150 RISC)
Translation of NOTCH3 mRNA is negatively regulated by miR-150 (Ghisi et al. 2011) and miR-206 microRNAs (Song et al. 2009). These miRNAs bind and cause degradation of NOTCH3 mRNA, resulting in decreased level of NOTCH3 protein product.
Evidence (PubMed): 19723635, 21551231
Leads on, in another pathway, to: Fucosylation of Pre-NOTCH by POFUT1

(10) E2F1/3:DP1/2 binds NOTCH1 promoter
Equation: E2F1/3:DP1/2 + NOTCH1 gene => E2F1/3:DP1/2:NOTCH1 Gene
Compartment: nucleoplasm
E2F1 and E2F3 are able to bind to the NOTCH1 promoter and activate NOTCH1 transcription (Viatour et al. 2011).
Where:
  E2F1/3:DP1/2 = complex of E2F1/E2F3, TFDP1,TFDP2
  E2F1/E2F3 = any of E2F1, E2F3
  TFDP1,TFDP2 = any of TFDP1, TFDP2
  E2F1/3:DP1/2:NOTCH1 Gene = complex of E2F1/3:DP1/2, NOTCH1 gene
Evidence (PubMed): 21875955
Next: step 15

(11) SIRT6 binds to acetylated histones at NOTCH1 and NOTCH4 gene promoters
Equation: 2 Nucleosome (H3K9ac) + NOTCH1 gene,NOTCH4 gene + 2 SIRT6 => SIRT6:Nucleosome(H3K9ac):NOTCH1,NOTCH4 gene
Compartment: nucleoplasm
Based on studies in mice, histone deacetylase SIRT6 binds to histone H3 acetylated on lysine residue 10 (H3K9Ac epigenetic mark) at promoters of NOTCH1 and NOTCH4 genes (Liu et al. 2017).
Where:
  Nucleosome (H3K9ac) = complex of 2 HIST1H4 (H4C1), 2 Histone H2B, 2 H3K9ac, 2 Histone H2A
  Histone H2B = any of HIST1H2BK, HIST3H2BB, HIST1H2BA (H2BC1), HIST1H2BC (H2BC4), HIST1H2BD (H2BC5), HIST1H2BL, HIST1H2BN, HIST1H2BM, HIST1H2BB (H2BC3), HIST1H2BH (H2BC9), HIST1H2BO, HIST2H2BE, HIST1H2BJ, H2BFS (H2BC12L)
  H3K9ac = any of Histone H3a (H3C1) {N6-acetyl-L-lysine at 10}, Ack10-HIST2H3A (H3C15), AcK10-H3F3A (H3-3A)
  Ack10-HIST2H3A (H3C15): with N6-acetyl-L-lysine at 10
  AcK10-H3F3A (H3-3A): with N6-acetyl-L-lysine at 10
  Histone H2A = any of Histone H2A-Bbd (H2AB1), HIST1H2AB (H2AC4), HIST1H2AJ, HIST1H2AD (H2AC7), HIST1H2AC (H2AC6), HIST2H2AA3, HIST2H2AC, H2AFJ (H2AJ), H2AFV (H2AZ2), H2AFX (H2AX)
  NOTCH1 gene,NOTCH4 gene = any of NOTCH1 gene, NOTCH4 gene
  SIRT6:Nucleosome(H3K9ac):NOTCH1,NOTCH4 gene = any of SIRT6:Nucleosome(H3K9ac):NOTCH1 gene, SIRT6:Nucleosome(H3K9ac):NOTCH4 gene
  SIRT6:Nucleosome(H3K9ac):NOTCH1 gene = complex of Nucleosome (H3K9ac), NOTCH1 gene, SIRT6
  SIRT6:Nucleosome(H3K9ac):NOTCH4 gene = complex of Nucleosome (H3K9ac), NOTCH4 gene, SIRT6
Evidence (PubMed): 28871079
Next: step 12

(12) SIRT6 deacetylates histones at NOTCH1 and NOTCH4 gene promoters
Equation: NAD + SIRT6:Nucleosome(H3K9ac):NOTCH1,NOTCH4 gene => SIRT6:Nucleosome:NOTCH1,NOTCH4 gene + 2'-O-acetyl-ADP-ribose
Compartment: nucleoplasm
Catalyst: SIRT6:Nucleosome(H3K9ac):NOTCH1,NOTCH4 gene, histone H3K9 deacetylase activity, NAD-dependent (active unit: SIRT6) (EC 3.5.1.98)
Based on studies in mice, SIRT6 deacetylates H3 histones on lysine residue 10 (removing the H3K9Ac epigenetic mark) at promoters of NOTCH1 and NOTCH4 genes (Liu et al. 2017).
Where:
  SIRT6:Nucleosome:NOTCH1,NOTCH4 gene = any of SIRT6:Nucleosome:NOTCH1 gene, SIRT6:Nucleosome:NOTCH4 gene
  SIRT6:Nucleosome:NOTCH1 gene = complex of Nucleosome (Deacetylated), NOTCH1 gene, SIRT6
  Nucleosome (Deacetylated) = complex of 2 HIST1H4 (H4C1), 2 Histone H2B, 2 Histone H2A, 2 Histone H3
  Histone H3 = any of HIST1H3A (H3C1), HIST2H3A (H3C15), H3F3A (H3-3A)
  SIRT6:Nucleosome:NOTCH4 gene = complex of Nucleosome (Deacetylated), NOTCH4 gene, SIRT6
  2'-O-acetyl-ADP-ribose = 2''-O-acetyl-ADP-D-ribose(2-)
Evidence (PubMed): 28871079

(13) NOTCH1 and NOTCH4 gene transcription is inhibited by SIRT6
Equation: NOTCH1 gene,NOTCH4 gene [nucleoplasm] => NOTCH1 mRNA,NOTCH4 mRNA [cytosol]
Inhibited by: SIRT6:Nucleosome:NOTCH1,NOTCH4 gene [nucleoplasm] (active unit: SIRT6)
Based on studies in mice, SIRT6-mediated deacetylation of lysine residue 10 of H3 histones (removal of H3K9Ac epigenetic mark) at promoters of NOTCH1 and NOTCH4 genes inhibits transcription of NOTCH1 and NOTCH4. SIRT6-mediated downregulation of NOTCH1 and NOTCH4 may protect podocytes, kidney cells involved in blood filtering, from injury. SIRT6 is downregulated in podocytes of patients with podocytopathies, such as proteinuric kidney disease, and SIRT6 levels correlate with glomerular filtration rate (Liu et al. 2017).
Where:
  NOTCH1 mRNA,NOTCH4 mRNA = any of NOTCH1 mRNA, NOTCH4 mRNA
Evidence (PubMed): 28871079

(14) CCND1:CREBBP binds NOTCH1 promoter
Equation: NOTCH1 gene + CCND1:CREBBP => CCND1:CREBBP:NOTCH1 Gene
Compartment: nucleoplasm
CCND1 (cyclin D1) forms a complex with CREBBP and binds to the NOTCH1 promoter, stimulating NOTCH1 transcription. The involvement of CCND1 in transcriptional regulation of NOTCH1 was established in mouse retinas and the rat retinal precursor cell line R28 (Bienvenu et al. 2010).
Where:
  CCND1:CREBBP = complex of CREBBP, CCND1
  CCND1:CREBBP:NOTCH1 Gene = complex of NOTCH1 gene, CCND1:CREBBP
Evidence (PubMed): 20090754
Next: step 15

(15) NOTCH1 gene transcription
Equation: NOTCH1 gene [nucleoplasm] => NOTCH1 mRNA [cytosol]
Activators (+): CCND1:CREBBP:NOTCH1 Gene [nucleoplasm] (active unit: CCND1:CREBBP) | NOTCH1 Coactivator Complex [nucleoplasm] | E2F1/3:DP1/2:NOTCH1 Gene [nucleoplasm] (active unit: E2F1/3:DP1/2)
NOTCH1 was cloned as a chromosome 9 gene involved in translocation t(7;9)(q34;q34.3) in several T-cell acute lymphoblastic leukemia (T-ALL) patients. The gene was found to be highly homologous to the Drosophila gene Notch and was initially named TAN-1 (translocation-associated Notch homolog). Transcripts of NOTCH1 were detected in many fetal and adult human and mouse tissues, with the highest abundance in lymphoid tissues. The translocation t(7;9)(q34;q34.3) found in a small fraction of T-ALL patients puts NOTCH1 transcription under the control of the T-cell receptor-beta (TCRB) locus, which results in expression of truncated peptides that lack the extracellular ligand binding domain and are constitutively active (reviewed by Grabher et al. 2006). Activating NOTCH1 point mutations, mainly affecting the extracellular heterodimerization domain and/or the C-terminal PEST domain, are found in more than 50% of human T-ALLs (Weng et al. 2004).
Studies of mouse Rbpj knockout embryos and zebrafish Mib (mindbomb) mutants indicate that the NOTCH1 coactivator complex positively regulates NOTCH1 transcription. The RBPJ-binding site(s) that the NOTCH1 coactivator complex normally binds have not been found in the NOTCH1 promoter, however, so this effect may be indirect and its mechanism is unknown (Del Monte et al. 2007).
CCND1 (cyclin D1) forms a complex with CREBBP and binds to the NOTCH1 promoter, stimulating NOTCH1 transcription. The involvement of CCND1 in transcriptional regulation of NOTCH1 was established in mouse retinas and the rat retinal precursor cell line R28 (Bienvenu et al. 2010).
E2F1 and E2F3 are able to bind to the NOTCH1 promoter and activate NOTCH1 transcription (Viatour et al. 2011).
NOTCH1 promoter possesses two putative p53-binding sites. Chromatin immunoprecipitation (ChIP) assays of human primary keratinocytes showed binding of endogenous p53 protein to both sites. Experiments in which p53 was downregulated or overexpressed implicate p53 as a positive regulator of NOTCH1 expression in primary human keratinocytes. It is likely that p53-mediated regulation of NOTCH1 expression involves interplay with other cell-type specific determinants of gene expression (Lefort et al. 2007). In lymphoid cells, NOTCH1 expression may be negatively regulated by p53 (Laws and Osborne 2004). Other proteins implicated in the negative regulation of NOTCH1 transcription are KLF9 (Ying et al. 2011), JARID2 (Mysliwiec et al. 2011, Mysliwiec et al. 2012), KLF4 and SP3 (Lambertini et al. 2010), and p63 (Yugawa et al. 2010).
Evidence (PubMed): 1831692, 21875955, 21402699, 20442780, 14991602, 22110129, 20442293, 15472075, 17344417, 21280156, 20090754, 16612405, 17685488
Next: step 16, step 19, step 17, step 18

(16) NOTCH1 mRNA translation controlled by miRNAs
Equation: NOTCH1 mRNA [cytosol] => NOTCH1 [endoplasmic reticulum membrane]
Inhibited by: NOTCH1 mRNA:miR-34 RISC [cytosol] (active unit: miR-34 RISC) | NOTCH1 mRNA:miR-200B/C RISC [cytosol] (active unit: miR-200B/C RISC) | NOTCH1 mRNA:miR-449 RISC [cytosol] (active unit: miR-449 RISC)
Translation of NOTCH1 mRNA is negatively regulated by microRNAs miR-200B and miR200C (Kong et al. 2010), miR-34 (Li et al. 2009, Ji et al. 2009) and miR-449 (Marcet et al. 2011). These miRNAs bind and cause degradation of NOTCH1 mRNA, resulting in decreased level of NOTCH1 protein product.
Where:
  NOTCH1 mRNA:miR-34 RISC = complex of NOTCH1 mRNA, miR-34 RISC
  NOTCH1 mRNA:miR-200B/C RISC = complex of miR-200B/C RISC, NOTCH1 mRNA
  miR-200B/C RISC = any of miR-200B/C Endonucleolytic RISC, miR-200B/C Nonendonucleolytic RISC
  miR-200B/C Endonucleolytic RISC = complex of TNRC6 (GW182), MOV10, miR-200B/C Endonucleolytic Minimal RISC
  miR-200B/C Endonucleolytic Minimal RISC = complex of AGO2, MIR200B/C
  MIR200B/C = any of MIR200B, MIR200C
  miR-200B/C Nonendonucleolytic RISC = complex of TNRC6 (GW182), Argonaute1/3/4: miR-200B/C, MOV10
  Argonaute1/3/4: miR-200B/C = complex of Nonendonucleolytic Argonaute, MIR200B/C
  NOTCH1 mRNA:miR-449 RISC = complex of miR-449 RISC, NOTCH1 mRNA
  miR-449 RISC = any of miR-449 Endonucleolytic RISC, miR-449 Nonendonucleolytic RISC
  miR-449 Endonucleolytic RISC = complex of TNRC6 (GW182), miR-449 Endonucleolytic Minimal RISC, MOV10
  miR-449 Endonucleolytic Minimal RISC = complex of MIR449, AGO2
  MIR449 = any of MIR449A, MIR449B, MIR449C
  miR-449 Nonendonucleolytic RISC = complex of TNRC6 (GW182), MOV10, Argonaute1/3/4: miR-449
  Argonaute1/3/4: miR-449 = complex of MIR449, Nonendonucleolytic Argonaute
Evidence (PubMed): 19714243, 19773441, 21602795, 20805998
Leads on, in another pathway, to: Fucosylation of Pre-NOTCH by POFUT1

(17) MIR200B/C microRNAs bind NOTCH1 mRNA
Equation: miR-200B/C RISC + NOTCH1 mRNA => NOTCH1 mRNA:miR-200B/C RISC
Compartment: cytosol
Translation of NOTCH1 mRNA is inhibited by microRNAs miR-200B and miR-200C, which bind to the 3'UTR of NOTCH1 mRNA. Levels of miR-200B and miR-200C are decreased in pancreatic cancer cells with an EMT (epithelial to mesenchymal transition) phenotype, and the EMT phenotype is reversed by exogenous overexpression of miR-200B/C microRNAs, suggesting that miR-200B and mir-200C may be acting as tumor suppressors.
Evidence (PubMed): 20805998

(18) MIR34 microRNAs bind 3'UTR of NOTCH1 mRNA
Equation: NOTCH1 mRNA + miR-34 RISC => NOTCH1 mRNA:miR-34 RISC
Compartment: cytosol
Translation of NOTCH1 mRNA is inhibited by MIR34 microRNAs (MIR34A, MIR34B and MIR34C), which bind to the 3'UTR of NOTCH1 mRNA. Expression of MIR34 microRNAs is directly regulated by the p53 (TP53) tumor suppressor gene (Chang et al. 2007, Raver-Shapira et al. 2007), and MIR34-mediated downregulation of NOTCH1 signaling is thought to negatively regulate cell survival, motility and maintenance of an undifferentiated state.
Evidence (PubMed): 17540599, 19714243, 19773441, 20351093, 17540598

(19) MIR449 microRNAs bind 3'UTR of NOTCH1 mRNA
Equation: miR-449 RISC + NOTCH1 mRNA => NOTCH1 mRNA:miR-449 RISC
Compartment: cytosol
Translation of NOTCH1 mRNA is negatively regulated by MIR449 microRNAs (MIR449A, MIR449B and MIR449C), which bind to the 3'UTR of NOTCH1. Downregulation of NOTCH1 signaling by the MIR449 cluster appears to be an evolutionarily conserved mechanism involved in regulation of vertebrate multiciliogenesis. DLL1 mRNA is also a target of the MIR449 cluster.
Evidence (PubMed): 21602795

(20) NOTCH2 gene transcription
Equation: NOTCH2 gene [nucleoplasm] => NOTCH2 mRNA [cytosol]
The NOTCH2 gene maps to human chromosome 1. NOTCH2 gene expression is differentially regulated during human B-cell development, with NOTCH2 transcripts appearing at late developmental stages. NOTCH2 mutations are a rare cause of Alagille syndrome. Alagille syndrome is a dominant multisystem disorder mainly characterized by hepatic bile duct abnormalities, and is predominantly caused by mutations in JAG1, a NOTCH2 ligand.
Evidence (PubMed): 11187898, 16773578, 7698746
Next: step 21, step 22

(21) NOTCH2 mRNA translation controlled by miRNAs
Equation: NOTCH2 mRNA [cytosol] => NOTCH2 [endoplasmic reticulum membrane]
Inhibited by: NOTCH2 mRNA:miR-34 RISC [cytosol] (active unit: miR-34 RISC)
Translation of NOTCH2 mRNA is negatively regulated by miR-34 microRNAs (Li et al. 2009). miR-34 miRNAs bind and cause degradation of NOTCH2 mRNA, resulting in decreased level of NOTCH2 protein product.
Where:
  NOTCH2 mRNA:miR-34 RISC = complex of NOTCH2 mRNA, miR-34 RISC
Evidence (PubMed): 19773441
Leads on, in another pathway, to: Fucosylation of Pre-NOTCH by POFUT1

(22) MIR34 microRNAs bind 3'UTR of NOTCH2 mRNA
Equation: NOTCH2 mRNA + miR-34 RISC => NOTCH2 mRNA:miR-34 RISC
Compartment: cytosol
Translation of NOTCH2 mRNA is inhibited by MIR34 microRNAs (MIR34A, MIR34B and MIR34C), which bind to the 3'UTR of NOTCH2 mRNA.
Evidence (PubMed): 19773441

(23) NOTCH4 gene transcription
Equation: NOTCH4 gene [nucleoplasm] => NOTCH4 mRNA [cytosol]
Activators (+): JUN [nucleoplasm]
The NOTCH4 gene maps to the short arm of human chromosome 6. High levels of NOTCH4 transcript are detectable in adult heart. NOTCH4 mRNA is also found in lung and placenta, and at low levels in liver, skeletal muscle, kidney, pancreas, spleen, thymus, lymph nodes and bone marrow (Li et al. 1998).
In vascular endothelium, NOTCH4 transcription is activated by c-JUN (AP-1) transcription factor. JUN, likely in complex with other transcription factors, binds AP-1 motif(s) in the NOTCH4 promoter and possibly within the first intron (Wu et al. 2005).
Evidence (PubMed): 15684396, 9693032
Next: step 26, step 24, step 25

(24) MIR181C microRNA binds 3'UTR of NOTCH4 mRNA
Equation: NOTCH4 mRNA + miR-181C RISC => NOTCH4 mRNA:miR-181C RISC
Compartment: cytosol
miR-181C microRNA inhibits translation of NOTCH4 mRNA by binding to its 3'UTR. miR181c is a candidate tumor suppressor in gastric cancer.
Where:
  miR-181C RISC = any of miR-181C Endonucleolytic RISC, miR-181C Nonendonucleolytic RISC
  miR-181C Endonucleolytic RISC = complex of TNRC6 (GW182), miR-181C Endonucleolytic Minimal RISC, MOV10
  miR-181C Endonucleolytic Minimal RISC = complex of MIR181C, AGO2
  miR-181C Nonendonucleolytic RISC = complex of TNRC6 (GW182), MOV10, Argonaute1/3/4: miR-181C
  Argonaute1/3/4: miR-181C = complex of MIR181C, Nonendonucleolytic Argonaute
  NOTCH4 mRNA:miR-181C RISC = complex of NOTCH4 mRNA, miR-181C RISC
Evidence (PubMed): 20080834

(25) MIR302A microRNA binds 3'UTR of NOTCH4 mRNA
Equation: NOTCH4 mRNA + miR-302A RISC => NOTCH4 mRNA:miR-302A RISC
Compartment: cytosol
MicroRNA miR-302A, upregulated in melanoma, binds the 3'UTR of NOTCH4, resulting in inhibition of NOTCH4 mRNA translation.
Where:
  miR-302A RISC = any of miR-302A Endonucleolytic RISC, miR-302A Nonendonucleolytic RISC
  miR-302A Endonucleolytic RISC = complex of TNRC6 (GW182), MOV10, miR-302A Endonucleolytic Minimal RISC
  miR-302A Endonucleolytic Minimal RISC = complex of MIR302A, AGO2
  miR-302A Nonendonucleolytic RISC = complex of TNRC6 (GW182), Argonaute1/3/4: miR-302A, MOV10
  Argonaute1/3/4: miR-302A = complex of MIR302A, Nonendonucleolytic Argonaute
  NOTCH4 mRNA:miR-302A RISC = complex of NOTCH4 mRNA, miR-302A RISC
Evidence (PubMed): 20495621

(26) NOTCH4 mRNA translation controlled by miRNAs
Equation: NOTCH4 mRNA [cytosol] => NOTCH4 [endoplasmic reticulum membrane]
Inhibited by: NOTCH4 mRNA:miR-181C RISC [cytosol] (active unit: miR-181C RISC) | NOTCH4 mRNA:miR-302A RISC [cytosol] (active unit: miR-302A RISC)
Translation of NOTCH4 mRNA is negatively regulated by miR-181c (Hashimoto et al. 2010) and miR-302A microRNAs (Costa et al. 2009). These miRNAs bind and cause degradation of NOTCH4 mRNA, resulting in decreased level of NOTCH4 protein product.
Evidence (PubMed): 20495621, 20080834
Leads on, in another pathway, to: Fucosylation of Pre-NOTCH by POFUT1

(27) RUNX1 binds NOTCH4 gene
Equation: RUNX1 + NOTCH4 gene => RUNX1:NOTCH4 gene
Compartment: nucleoplasm
The transcription factor RUNX1 binds to runx response elements in intron 29 of the NOTCH4 gene (Li et al. 2018).
Where:
  RUNX1:NOTCH4 gene = complex of RUNX1, NOTCH4 gene
Evidence (PubMed): 29101237
Follows, from another pathway: RUNX1 mRNA translation is inhibited by miR-17, miR-18a, miR-20a, miR-27a, miR-106a, miR-215, miR-302b, miR-378 and miR-675
Next: step 28

(28) NOTCH4 gene transcription is inhibited by RUNX1
Equation: NOTCH4 gene [nucleoplasm] => NOTCH4 mRNA [cytosol]
Inhibited by: RUNX1:NOTCH4 gene [nucleoplasm] (active unit: RUNX1)
RUNX1 binding to intron 29 of the NOTCH4 gene represses NOTCH4 transcription. RUNX1-mediated inhibition of NOTCH4 expression contributes to differentiation of human pluripotent stem cells into megakaryocytes (Li et al. 2018).
Evidence (PubMed): 29101237

Participating genes (sub-pathways included) (78): AGO1, AGO2, AGO3, AGO4, CCND1, CREBBP, E2F1, E2F3, ELANE, ELF3, EP300, H2AB1, H2AC14, H2AC18, H2AC20, H2AC4, H2AC6, H2AC7, H2AJ, H2AX, H2AZ2, H2BC1, H2BC11, H2BC12, H2BC12L, H2BC13, H2BC14, H2BC15, H2BC17, H2BC21, H2BC26, H2BC3, H2BC4, H2BC5, H2BC9, H3-3A, H3C1, H3C15, H4C1, JUN, KAT2A, KAT2B, MAML1, MAML2, MAML3, MAMLD1, MIR150, MIR181C, MIR200B, MIR200C, MIR206, MIR302A, MIR34A, MIR34B, MIR34C, MIR449A, MIR449B, MIR449C, MOV10, NOTCH1, NOTCH2, NOTCH2NLA, NOTCH2NLB, NOTCH2NLC, NOTCH2NLR, NOTCH3, NOTCH4, PRKCI, RBPJ, RUNX1, SIRT6, SNW1, TFDP1, TFDP2, TNRC6A, TNRC6B, TNRC6C, TP53

Pathway: Pre-NOTCH Transcription and Translation
Reactome R-HSA-1912408

Part of: Pre-NOTCH Expression and Processing
Child pathways:
- Expression of NOTCH2NL genes

In humans, the NOTCH protein family has four members: NOTCH1, NOTCH2, NOTCH3 and NOTCH4. NOTCH1 protein was identified first, as the product of a chromosome 9 gene translocated in T-cell acute lymphoblastic leukemia that was homologous to Drosophila Notch (Ellisen et al. 1991). At the same time, rat Notch1 was cloned (Weinmaster et al. 1991), followed by cloning of mouse Notch1, named Motch (Del Amo et al. 1992). NOTCH2 protein is the product of a gene on chromosome 1 (Larsson et al. 1994). NOTCH2 expression is differentially regulated during B-cell development (Bertrand et al. 2000). NOTCH2 mutations are a rare cause of Alagille syndrome (McDaniell et al. 2006). NOTCH3 is the product of a gene on chromosome 19. NOTCH3 mutations are the underlying cause of CADASIL, cerebral arteriopathy with subcortical infarcts and leukoencephalopathy (Joutel et al. 1996). NOTCH4, the last NOTCH protein discovered, is the product of a gene on chromosome 6 (Li et al. 1998).
MicroRNAs play an important negative role in translation and/or stability of NOTCH mRNAs. MicroRNAs miR-34 (miR-34A, miR-34B and mi-R34C), whose transcription is directly induced by the tumor suppressor protein p53 (Chang et al. 2007, Raver-Shapira et al. 2007, He et al. 2007, Corney et al. 2007) bind and negatively regulate translation of NOTCH1 mRNA (Li et al. 2009, Pang et al. 2010, Ji et al. 2009) and NOTCH2 mRNA (Li et al. 2009). NOTCH1 mRNA translation is also negatively regulated by microRNAs miR-200B and miR-200C (Kong et al. 2010), as well as miR-449A, miR-449B and miR-449C (Marcet et al. 2011). Translation of NOTCH3 mRNA is negatively regulated by microRNAs miR-150 (Ghisi et al. 2011) and miR-206 (Song et al. 2009). Translation of NOTCH4 mRNA is negatively regulated by microRNAs miR-181C (Hashimoto et al. 2010) and miR-302A (Costa et al. 2009).
The NOTCH2NL
(Notch homolog 2 N-terminal-like) gene family includes four genes, NOTCH2NLA (Notch homolog 2 N-terminal-like A), NOTCH2NLB (Notch homolog 2 N-terminal-like B), NOTCH2NLC (Notch homolog 2 N-terminal-like), and NOTCH2NLR (Notch homolog 2 N-terminal-like R), which originated from the partial duplication of the first four exons and introns of the NOTCH2 gene and function to modulate NOTCH signaling (Fiddes et al. 2018, Florio et al. 2018, Suzuki et al. 2018, Lodewijk et al. 2020).
Nascent NOTCH peptides are co-translationally targeted to the endoplasmic reticulum for further processing, followed by modification in the Golgi apparatus, before trafficking to the plasma membrane. Endoplasmic reticulum calcium ATPases, positively regulate NOTCH trafficking, possibly by contributing to accurate folding of NOTCH precursors (Periz et al. 1999).
Evidence (PubMed): 1831692, 17540599, 1764995, 19714243, 10545110, 19723635, 19773441, 17554337, 9693032, 21602795, 20080834, 17540598, 16773578, 8878478, 20495621, 1425352, 17823410, 20351093, 11187898, 20805998, 7698746, 21551231